# PdxR - Micrococcineae

Organism: Micrococcineae
Source: RegPrecise 3
Regulator type: Transcription factor
Regulation mode: activator
Genomes: Brevibacterium linens BL2 (2 genes); Kocuria rhizophila DC2201 (2 genes); Jonesia denitrificans DSM 20603 (2 genes)
Most common sites: ATACTGGCCT-(14)-TTTCTGGCAC-(7)-GGGCCACCGG, CATCTGGACC-(14)-ATTATGGCCC-(7)-GGACCACTTC, GAACTGGTCT-(14)-TAACTGGATC-(7)-GGACCAGCCT

Regulated gene orthologs, most conserved first:
- pdxS (Pyridoxine biosynthesis glutamine amidotransferase, synthase subunit (EC 2.4.2.-)): 3 of 3 genomes (BlinB01003388, KRH_01130, Jden_1600)
- pdxT (Pyridoxine biosynthesis glutamine amidotransferase, glutaminase subunit (EC 2.4.2.-)): 3 of 3 genomes (BlinB01003389, KRH_01120, Jden_1601)

Biological process: Pyridoxine biosynthesis
Effector: Pyridoxal-5-phosphate
Regulator family: GntR/MocR
